RHEA:30083: cuproxidase

Enzyme classification: EC 1.16.3.4, cuproxidase
Equation: 4 Cu(+) + O2 + 4 H(+) = 4 Cu(2+) + 2 H2O
Left side:
- 4 x Cu(+) [copper(1+)]: CHEBI:49552; formula Cu, charge 1; SMILES [Cu+]
- 4 x H(+) [hydron]: CHEBI:15378; formula H, charge 1; SMILES [H+]
- O2 [dioxygen]: CHEBI:15379; formula O2, charge 0; SMILES O=O
Right side:
- 4 x Cu(2+) [copper(2+)]: CHEBI:29036; formula Cu, charge 2; SMILES [Cu+2]
- 2 x H2O [water]: CHEBI:15377; formula H2O, charge 0; SMILES O
Reaction SMILES (left to right): [Cu+].[Cu+].[Cu+].[Cu+].O=O.[H+].[H+].[H+].[H+]>>[Cu+2].[Cu+2].[Cu+2].[Cu+2].[H]O[H].[H]O[H]
Status: approved, chemically balanced.
Cross-references: EcoCyc RXN0-2945; MetaCyc RXN0-2945; KEGG R12925

Enzymes curated in Swiss-Prot (10 proteins, 10 organisms):
- Escherichia coli (strain K12): cueO, Multicopper oxidase CueO (P36649; physiological direction left-to-right; experimental; PMID:15516598, PMID:20088522)
- Homo sapiens (Human): CP, Ceruloplasmin (P00450; physiological direction left-to-right; experimental; PMID:14623105)
- Saccharomyces cerevisiae (strain ATCC 204508 / S288c) (Baker's yeast): FET3, Iron transport multicopper oxidase FET3 (P38993; physiological direction left-to-right; experimental; PMID:14623105)
- Escherichia coli O157:H7: cueO, Multicopper oxidase CueO (Q8X947; physiological direction left-to-right; by similarity)
- Mus musculus (Mouse): Cp, Ceruloplasmin (Q61147; physiological direction left-to-right; by similarity)
- Ovis aries (Sheep): CP, Ceruloplasmin (Q9XT27; physiological direction left-to-right; by similarity)
- Rattus norvegicus (Rat): Cp, Ceruloplasmin (P13635; physiological direction left-to-right; by similarity)
- Salmonella typhi: cueO, Multicopper oxidase CueO (Q8Z9E1; physiological direction left-to-right; by similarity)
- Salmonella typhimurium (strain LT2 / SGSC1412 / ATCC 700720): cueO, Multicopper oxidase CueO (Q8ZRS2; physiological direction left-to-right; by similarity)
- Yersinia pestis: cueO, Multicopper oxidase CueO (Q8ZBK0; physiological direction left-to-right; by similarity)

Literature: PMID:14648285, PMID:11527384, PMID:11867755, PMID:25679350, PMID:11399769, PMID:12794077, PMID:11466290, PMID:15516598, PMID:20088522, PMID:21903583
